OR5T3 (olfactory receptor, family 5, subfamily T, member 3)
Signalling relations curated in SPIKE. Organism: Homo sapiens.

Member of: Olfactory receptors-F5 (family)